Anaplerotic Reactions in Escherichia coli str. K-12 substr. MG1655
Subsystem of iML1515, a genome-scale metabolic model of Escherichia coli str. K-12 substr. MG1655. It holds 8 reactions and 10 genes.

1. Inorganic diphosphatase (PPA), EC 3.6.1.1
   H2O + Diphosphate => H+ + 2 Phosphate  (cytosol)
   Genes: umpG or ppx or ppa
   Rhea 24577, 24576; KEGG R00004; MetaNetX MNXR100808

2. Isocitrate lyase (ICL), EC 4.1.3.1
   Isocitrate => Glyoxylate + Succinate  (cytosol)
   Genes: aceA
   Rhea 13248, 13245; KEGG R00479; MetaNetX MNXR100789

3. Malate synthase (MALS), EC 2.3.3.9
   Acetyl-CoA + Glyoxylate + H2O => CoA + H+ + L-Malate  (cytosol)
   Genes: aceB or glcB
   Rhea 18181, 18182; KEGG R00472; MetaNetX MNXR101347

4. Malic enzyme (NAD) (ME1), EC 1.1.1.38, 1.1.1.39
   L-Malate + NAD+ => CO2 + NADH + Pyruvate  (cytosol)
   Genes: maeA
   Rhea 12655, 12654; KEGG R00214; MetaNetX MNXR101446

5. Malic enzyme (NADP) (ME2), EC 1.1.1.40
   L-Malate + NADP+ => CO2 + NADPH + Pyruvate  (cytosol)
   Genes: maeB
   Rhea 18255, 18256; KEGG R00216; MetaNetX MNXR101443

6. Inorganic triphosphatase (PPA2), EC 3.6.1.25
   H2O + Inorganic triphosphate => H+ + Phosphate + Diphosphate  (cytosol)
   Genes: ppx or umpG
   Rhea 14158, 14160; KEGG R00138; MetaNetX MNXR103069

7. Phosphoenolpyruvate carboxykinase (PPCK), EC 4.1.1.49
   ATP + Oxaloacetate => ADP + CO2 + Phosphoenolpyruvate  (cytosol)
   Genes: pck
   Rhea 18620, 18618; KEGG R00341; MetaNetX MNXR103099

8. Phosphoenolpyruvate carboxylase (PPC), EC 4.1.1.31
   CO2 + H2O + Phosphoenolpyruvate => H+ + Oxaloacetate + Phosphate  (cytosol)
   Genes: ppc
   Rhea 23073, 23072; KEGG R00345; MetaNetX MNXR103096